beta,beta-Dimethylacrylshikonin
KEGG compound C17415
Also called: Dmask

Properties
- Formula: C21H22O6
- Exact mass: 370.1416
- Mol weight: 370.3958

Cross-references
- CAS: 24502-79-2
- PubChem: 96023765
- ChEBI: 81071
- NIKKAJI: J156.605I
